MNXR191346: 3-hydroxyethylchlorophyllide-a hydro-lyase (chlorophyllide-a-forming)

Reaction: chlorophyllide a + H2O = 3-(1-hydroxyethyl)chlorophyllide a
Mass and charge balanced.
Compounds:
- chlorophyllide a (MNXM1108183; chebi:16900), C35H34MgN4O5, charge 0, SMILES C=CC1=C2C=C3C(C)=C(CC)C4=[N+]3[Mg-2]35N2C(=C1C)C=C1[C@@H](C)[C@H](CCC(=O)O)C(=[N+]13)C1=C2C(=C(C)C(=C4)N25)C(=O)[C@@H]1C(=O)OC
- H2O (WATER; mnx:WATER), H2O, charge 0, SMILES [H]O[H]
- 3-(1-hydroxyethyl)chlorophyllide a (MNXM1108427; chebi:81545), C35H36MgN4O6, charge 0, SMILES CCC1=C(C)C2=[N+]3C1=CC1=C(C)C4=C5C(=C6[C@@H](CCC(=O)O)[C@H](C)C7=[N+]6[Mg-2]3(N3C(=C7)C(C)=C(C(C)O)C3=C2)N15)[C@@H](C(=O)OC)C4=O
EC numbers: 4.2.1.-; 4.2.1.165 (chlorophyllide a 3(1)-hydratase)

The same reaction in each source database:
- KEGG R09059 (3-hydroxyethylchlorophyllide-a hydro-lyase (chlorophyllide-a-forming)): Chlorophyllide + H2O <=> 3-Hydroxyethylchlorophyllide a
- ModelSEED rxn15929 (3-hydroxyethylchlorophyllide-a hydro-lyase (chlorophyllide-a-forming); R09059): H2O + Chlorophyllide = 3-Hydroxyethylchlorophyllide a
